Reaction: 1-22:6(4Z,7Z,10Z,13Z,16Z,19Z)-2-lysophosphatidylethanolamine (MNXM1091658) + tetradecanoyl-CoA (MNXM1104283) = Phosphatidylethanolamine(22:6(4Z,7Z,10Z,13Z,16Z,19Z)/14:0) (MNXM1093911) + CoA (MNXM727276)
Not balanced or not checked.
Compounds:
- 1-22:6(4Z,7Z,10Z,13Z,16Z,19Z)-2-lysophosphatidylethanolamine (MNXM1091658; biggM:1agpe226)
- tetradecanoyl-CoA (MNXM1104283; chebi:57385), C35H58N7O17P3S, charge -4, SMILES CCCCCCCCCCCCCC(=O)SCCNC(=O)CCNC(=O)[C@H](O)C(C)(C)COP(=O)([O-])OP(=O)([O-])OC[C@H]1O[C@@H](N2C=NC3=C2N=CN=C3N)[C@H](O)[C@@H]1OP(=O)([O-])[O-]
- Phosphatidylethanolamine(22:6(4Z,7Z,10Z,13Z,16Z,19Z)/14:0) (MNXM1093911; biggM:pe226n3140)
- CoA (MNXM727276; chebi:57287), C21H32N7O16P3S, charge -4, SMILES CC(C)(COP(=O)([O-])OP(=O)([O-])OC[C@H]1O[C@@H](N2C=NC3=C2N=CN=C3N)[C@H](O)[C@@H]1OP(=O)([O-])[O-])[C@@H](O)C(=O)NCCC(=O)NCCS

The same reaction in each source database:
- BiGG: Coenzyme A + Phosphatidylethanolamine(22:6(4Z,7Z,10Z,13Z,16Z,19Z)/14:0) = Tetradecanoyl-CoA (n-C14:0CoA) + 1-22:6(4Z,7Z,10Z,13Z,16Z,19Z)-2-lysophosphatidylethanolamine

Names: 2-lysophosphatidylethanolamine O-acyl transferase (22:6(4Z,7Z,10Z,13Z,16Z,19Z)/14:0)

Source identifiers: BiGG LPEAT_DHA_MYRS_sn2_c
MetaNetX MNXR159356
